# NADH-ubiquinone oxidoreductase chain 5 (gene ND5, UniProt Q45MI0, BMDBP00269)

Organism: Bos taurus
Type: enzyme
General function: Energy production and conversion
Specific function: Core subunit of the mitochondrial membrane respiratory chain NADH dehydrogenase (Complex I) that is believed to belong to the minimal assembly required for catalysis. Complex I functions in the transfer of electrons from NADH to the respiratory chain. The immediate electron acceptor for the enzyme is believed to be ubiquinone.

## Associated metabolites
Ubiquinol; QH2; NADH; Ubiquinone; Ubiquinol-6